Rpl38 (MGI:MGI:1914921)
GO-CAM causal activity model. Organism: Mus musculus.

Annotated activities:
- Rpl38 acts causally upstream of or within middle ear morphogenesis [mutant phenotype: PMID 21062742]
- Rpl38 acts causally upstream of or within regulation of translation [mutant phenotype: PMID 21529712]
- Rpl38 acts causally upstream of or within ossification [mutant phenotype: PMID 21062742]
- Rpl38 acts causally upstream of or within sensory perception of sound [mutant phenotype: PMID 21062742]
- Rpl38 acts causally upstream of or within 90S preribosome assembly [direct assay: PMID 21529712]
- Rpl38 acts causally upstream of or within skeletal system development [mutant phenotype: PMID 21529712]
- Rpl38 acts causally upstream of or within axial mesoderm development [mutant phenotype: PMID 21529712]
Other statements:
- Rpl38 (part of eukaryotic 80S initiation complex) [direct assay: PMID 21529712]